Reaction: H(+) (MNXM1) + N-Desmethyltamoxifen (MNXM4727) + O2 (MNXM735438) + NADPH (MNXM738702) = NADP(+) (MNXM5) + 4-Hydroxy-N-desmethyltamoxifen (MNXM6109) + H2O (WATER)
Mass and charge balanced.

The same reaction in each source database:
- KEGG: N-Desmethyltamoxifen + NADPH + Oxygen + H+ <=> Endoxifen + NADP+ + H2O
- ModelSEED: NADPH + O2 + H+ + N-Desmethyltamoxifen = H2O + NADP + Endoxifen

Names: R08270; unspecific monooxygenase
EC numbers: 1.14.14.1 (unspecific monooxygenase)
Source identifiers: KEGG R08270, ModelSEED rxn11798
MetaNetX MNXR111825
